Possible Homo sapiens genes, matched automatically to the figure's text: FES, GPX1, GPX4

Caption: High-flux and low-flux systems of electron transfer pathways. High-flux systems (left), which support ATP production, transfer electrons into the inner membrane electron transfer chain via NADH and electron-carrying proteins such as Coenzyme Q (CoQ) and cytochrome c (Cyt c). The electron transfer to flavin occurs as an electron pair, but the electron transfer chain comprises single-electron transfers until the terminal reduction of molecular O2 to produce two molecules of H2O. At least ninety-nine percent of electron flow in the electron transfer chain results in the reduction of molecular O2. A small fraction of the total flux, probably ≤1% under most physiologic conditions, results in the single-electron reduction of molecular O2 to yield superoxide anion radical (O2•−). The superoxide anion is rapidly dismutated to H2O2 and O2, and the potential role of superoxide as a signaling molecule, rather than merely as unavoidable byproduct of aerobic respiration, remains under investigation. Certain low-flux pathways, which function in signaling and cell regulation, are well established (right), although many more are likely to be elucidated. One of the major NADPH-dependent pathways involves thioredoxin reductase-2 (TrxR2), thioredoxin-2 (Trx2), and the peroxiredoxins-3 and -5. This pathway depends upon H2O2 as an oxidant and regulates apoptosis by means of signal-regulating kinase-1 (Ask1) and the permeability transition (PT) pore. Another major NADPH-dependent pathway involves the mitochondrial isoform of GSSG reductase, GSH, GSH peroxidase-1 and -4, and glutaredoxin-2 (Grx2). Grx2 controls S-glutathionylation of NADH dehydrogenase (NDH) and other proteins. H2O2 and lipid peroxides also function in oxidation of the GSH pathway (not shown). Some iron-sulfur proteins (e.g., aconitase) are also directly oxidized by O2•− The low-flux pathways have been extensively studied as mechanisms to protect against oxidative stress. The fraction of total electron flow diverted to NADPH to support detoxification has not been firmly established. [Approximate scale for steady-state redox potentials (Eh) is indicated at the far left; the thiol/disulfide systems operate between the potential of the NADPH/NADP+ couple (−400 mV) and that of the H2O2/H2O couple (approx +100 mV).]
Paper: Mechanisms of Pathogenesis in Drug Hepatotoxicity Putting the Stress on Mitochondria. Dean P. Jones, et al. Mol Interv. 2010 Apr;10(2):98-111. PMC2895369, F1
Pathway figure: High-flux and low-flux systems of electron transfer pathways
